ic_1306: Methylglyoxal Metabolism
Organism: Escherichia coli CFT073
9 reactions and 8 genes.

1. Aminoacetone:oxygen oxidoreductase(deaminating)(flavin-containing), EC 1.4.3.4, 1.4.3.21, 1.4.3.6
   Aminoacetone + H2O + O2 -> Hydrogen peroxide + Methylglyoxal + Ammonium  (cytosol)

2. Aldose reductase (methylglyoxal), EC 1.1.1.-
   H+ + Methylglyoxal + NADPH -> Acetol cytosol + NADP+  (cytosol)
   Genes: C_RS17790 or C_RS01150 or C_RS10340 or C_RS17735

3. Glyoxalase III, EC 4.2.1.130
   H2O + Methylglyoxal -> H+ + D-Lactate  (cytosol)

4. L-Lactaldehyde:NADP+ 1-oxidoreductase, EC 1.1.1.283, 1.2.1.49
   H+ + Methylglyoxal + NADPH -> L-Lactaldehyde + NADP+  (cytosol)

5. Lactoylglutathione lyase, EC 4.4.1.5
   Reduced glutathione + Methylglyoxal -> (R)-S-Lactoylglutathione  (cytosol)
   Genes: C_RS09655

6. Hydroxyacylglutathione hydrolase, EC 3.1.2.6
   H2O + (R)-S-Lactoylglutathione -> Reduced glutathione + H+ + D-Lactate  (cytosol)
   Genes: C_RS01175

7. D-Lactaldehyde:NAD+ 1-oxidoreductase, EC 1.1.1.79, 1.1.1.78
   H+ + Methylglyoxal + NADH -> D-Lactaldehyde + NAD+  (cytosol)
   Genes: gldA

8. Lacaldehyde reductase (R-propane-1,2-diol forming), EC 1.1.1.77
   H+ + D-Lactaldehyde + NADH <-> (R)-Propane-1,2-diol + NAD+  (cytosol)

9. Methylglyoxal synthase, EC 4.2.3.3
   Dihydroxyacetone phosphate -> Methylglyoxal + Phosphate  (cytosol)
   Genes: C_RS05185

Genes: C_RS17790, C_RS01150, C_RS10340, C_RS17735, C_RS01175, C_RS09655, gldA, C_RS05185